Ret gene structure and signaling
The many faces of RET dysfunction in kidney. Sanjay Jain. Organogenesis. 2009 Oct-Dec;5(4):177-190. PMC2878746, F1

Ret gene structure and signaling. (A) Gene structure of RET. RET is located at chr 10q11.2 and consists of 20 exons (rectangular boxes). Depicted are two major RET isoforms, RET51 and RET9, generated by alternative splicing. (B) Diagram showing RET activation by glial cell line-derived neurotrophic factor (GDNF) family ligands (GFLs). A dimer of one of the four GFLs (GDNF; Neurturin, NRTN; Artemin, ARTN; Persephin, PSPN) associates with homodimers of one of the four GPi-linked corereceptor's (GFRα1–4) to form multimeric complex with a RET homodimer. This leads to activation of RET kinase domain in the cytoplasmic side by phosphorylation, and downstream signaling cascades that regulate the indicated biological responses. (c) Gross anatomy of RET. Different RET domains are shown, extracellular, transmembrane (TM) and cytoplasmic domain that harbors the kinase activity regions. Key RET tyrosine (Y) residues, the preferred intracellular adaptors that they bind to, and the downstream signaling cascades that are activated are shown. Y905 is a residue important for RET kinase activity. Note the extra Tyr Y1096 in the RET51 isoform directly binds to GRB2 to preferentially activate PI3K/AKT pathway. Thus, both RET-Y1062 and RET-Y1096 can activate PI3K through GRB2-GAB1/2.

Candidate Homo sapiens genes, from OCR of the figure and alias matching: PSPN, NRTN, ARTN, RET, FRS2, SRC
